MNXR202361: reaction in the MetaNetX namespace

Reaction: 1,2-diacyl-sn-glycero-3-phospho-N-acyl-L-serine + H2O = 1-acyl-sn-glycero-3-phospho-N-acyl-L-serine + a fatty acid
Not balanced or not checked.
Compounds:
- 1,2-diacyl-sn-glycero-3-phospho-N-acyl-L-serine (MNXM1133398; chebi:157757), C9H9NO11P*3, charge -2, SMILES [*]C(=O)N[C@@H](COP(=O)([O-])OC[C@@H](COC([*])=O)OC([*])=O)C(=O)[O-]
- H2O (WATER; mnx:WATER), H2O, charge 0, SMILES [H]O[H]
- 1-acyl-sn-glycero-3-phospho-N-acyl-L-serine (MNXM1133399; chebi:157758), C8H10NO10P*2, charge -2, SMILES [*]C(=O)N[C@@H](COP(=O)([O-])OC[C@H](O)COC([*])=O)C(=O)[O-]
- a fatty acid (MNXM1371144; chebi:28868), CO2*, charge -1, SMILES [*]C(=O)[O-]

The same reaction in each source database:
- Rhea 75899: 1,2-diacyl-sn-glycero-3-phospho-N-acyl-L-serine + H2O = 1-acyl-sn-glycero-3-phospho-N-acyl-L-serine + a fatty acid + H(+)
